RHEA:27594: all-trans-nonaprenyl-diphosphate synthase [geranylgeranyl-diphosphate specific]

Enzyme classification: EC 2.5.1.85, all-trans-nonaprenyl-diphosphate synthase [geranylgeranyl-diphosphate specific]
Equation: 5 isopentenyl diphosphate + (2E,6E,10E)-geranylgeranyl diphosphate = all-trans-nonaprenyl diphosphate + 5 diphosphate
Left side:
- 5 x isopentenyl diphosphate [isopentenyl diphosphate(3−)]: CHEBI:128769; formula C5H9O7P2, charge -3; SMILES C=C(C)CCOP(=O)([O-])OP(=O)([O-])[O-]
- (2E,6E,10E)-geranylgeranyl diphosphate [2-trans,6-trans,10-trans-geranylgeranyl diphosphate(3−)]: CHEBI:58756; formula C20H33O7P2, charge -3; SMILES CC(C)=CCC/C(C)=C/CC/C(C)=C/CC/C(C)=C/COP(=O)([O-])OP(=O)([O-])[O-]
Right side:
- all-trans-nonaprenyl diphosphate [all-trans-nonaprenyl diphosphate(3−)]: CHEBI:58391; formula C45H73O7P2, charge -3; SMILES CC(C)=CCC/C(C)=C/CC/C(C)=C/CC/C(C)=C/CC/C(C)=C/CC/C(C)=C/CC/C(C)=C/CC/C(C)=C/CC/C(C)=C/COP(=O)([O-])OP(=O)([O-])[O-]
- 5 x diphosphate [diphosphate(3−)]: CHEBI:33019; formula HO7P2, charge -3; SMILES O=P([O-])([O-])OP(=O)([O-])O
Reaction SMILES (left to right): C=C(C)CCOP(=O)([O-])OP(=O)([O-])[O-].C=C(C)CCOP(=O)([O-])OP(=O)([O-])[O-].C=C(C)CCOP(=O)([O-])OP(=O)([O-])[O-].C=C(C)CCOP(=O)([O-])OP(=O)([O-])[O-].C=C(C)CCOP(=O)([O-])OP(=O)([O-])[O-].CC(C)=CCC/C(C)=C/CC/C(C)=C/CC/C(C)=C/COP(=O)([O-])OP(=O)([O-])[O-]>>CC(C)=CCC/C(C)=C/CC/C(C)=C/CC/C(C)=C/CC/C(C)=C/CC/C(C)=C/CC/C(C)=C/CC/C(C)=C/CC/C(C)=C/COP(=O)([O-])OP(=O)([O-])[O-].O=P([O-])([O-])OP(=O)([O-])O.O=P([O-])([O-])OP(=O)([O-])O.O=P([O-])([O-])OP(=O)([O-])O.O=P([O-])([O-])OP(=O)([O-])O.O=P([O-])([O-])OP(=O)([O-])O
Status: approved, chemically balanced.
Gene Ontology function: GO:0052924 all-trans-nonaprenyl-diphosphate synthase (geranylgeranyl-diphosphate specific) activity
Cross-references: MetaCyc RXN-11486; KEGG R09251

Enzymes curated in Swiss-Prot (4 proteins, 2 organisms):
- Arabidopsis thaliana (Mouse-ear cress): SPS3, Solanesyl diphosphate synthase 3, chloroplastic/mitochondrial (Q5HZ00; experimental; PMID:21220764); SPS2, Solanesyl diphosphate synthase 2, chloroplastic (Q76FS5; experimental; PMID:15784989); SPS1, Solanesyl diphosphate synthase 1, chloroplastic (Q8S948; physiological direction left-to-right; experimental; PMID:12437513)
- Mycobacterium tuberculosis (strain ATCC 25618 / H37Rv): grcC1, Nonaprenyl diphosphate synthase (O06428; physiological direction left-to-right; experimental; PMID:32495977)

Literature: PMID:21220764, PMID:12437513, PMID:15784989, PMID:15653808
